Staphylococcus aureus SPIN is an inhibitor of myeloperoxidase (MPO) (Human).
Organism: Staphylococcus aureus subsp. aureus NCTC 8325, Homo sapiens
Type: Gene Ontology causal activity model
Gene products: MPO, spn

Activities:
1. peroxidase inhibitor activity, enabled by spn [direct assay: PMID 28808028]
   input: MPO [PMID 28808028]
   occurs in: host cell cytoplasmic vesicle [PMID 28808028]
   part of: symbiont-mediated evasion of host immune response [PMID 28808028]
   directly negatively regulates (-) step 2 (MPO peroxidase activity) [direct assay: PMID 28808028]

2. peroxidase activity, enabled by MPO [direct assay: PMID 22131345]
   hydrogen peroxide + chloride => water + hypochlorous acid [PMID 22131345]
   occurs in: phagocytic vesicle (part of neutrophil) [PMID 17074761]
   part of: neutrophil-mediated killing of symbiont cell [PMID 22131345]